Text mining of the figure suggests these Homo sapiens genes: PIK3CB, BAD, GSK3A, PIK3R3, RICTOR, PIK3CD, NOS3, PIK3R5, MTOR, FOXO1, MAPKAP1, PIK3CA, PIK3R6, PIK3CG, AKT1, AKT2, GSK3B, PDK1, AKT3, MLST8, PIK3R4, NFKB1

Caption: The association between mTOR and the PI-3K–Akt intracellular signaling pathway in vascular endothelial cells. Assembly of the mTORC2 complex facilitates the phosphorylation and activation of Akt, and pAkt facilitates assembly of the mTORC1 complex and downstream Akt-inducible response(s). Rapamycin is known to inhibit mTORC1 function. In addition, recent studies have indicated that long-term exposure of endothelial cells to rapamycin may also inhibit the assembly of mTORC2 and thus indirectly inhibit Akt-inducible signaling.
Paper: mTOR—Understanding the Clinical Effects. A.G. Contreras, et al. Transplant Proc. ;40(10 Suppl):S9-S12. PMC3392643, F1
Pathway figure: Association between mTOR and the PI-3K–Akt intracellular signaling pathway in vascular endothelial cells
